Oxaprozin (JP19/USP/INN)
KEGG drug D00463
Also called: Daypro (TN)

Properties:
- Formula: C18H15NO3
- Exact mass: 293.1052
- Mol weight: 293.32

Efficacy:
- Analgesic, Anti-inflammatory, COX inhibitor

Diseases:
- Rheumatoid arthritis
- Juvenile rheumatoid arthritis

Targets:
- PTGS1 (COX1)
- PTGS2 (COX2)

Pathways of the targets:
- Arachidonic acid metabolism (hsa00590)

Class:
- Anti-inflammatory
- DG01504  Nonsteroidal anti-inflammatory drug (NSAID)
- DG01908  Anti-inflammatory drug, propionic acid derivative

Classification:
- Anatomical Therapeutic Chemical (ATC) classification > M MUSCULO-SKELETAL SYSTEM > M01 ANTIINFLAMMATORY AND ANTIRHEUMATIC PRODUCTS > M01A ANTIINFLAMMATORY AND ANTIRHEUMATIC PRODUCTS, NON-STEROIDS > M01AE Propionic acid derivatives > M01AE12 Oxaprozin
- USP drug classification > Analgesics > Nonsteroidal Anti-inflammatory Drugs > Oxaprozin
- Therapeutic category of drugs in Japan > 1  Agents affecting nervous system and sensory organs > 11  Agents affecting central nervous system > 114  Antipyretics and analgesics, anti-inflammatory agents > 1149  Others
- Drug groups > Anti-inflammatory > DG01504  Nonsteroidal anti-inflammatory drug (NSAID) > DG01908  Anti-inflammatory drug, propionic acid derivative
- Drug classes > Anti-inflammatory > DG01504  Nonsteroidal anti-inflammatory drug (NSAID)
- Target-based classification of drugs > Enzymes > Oxidoreductases (EC1) > Prostaglandin synthase > PTGS1 (COX1)
- Target-based classification of drugs > Enzymes > Oxidoreductases (EC1) > Prostaglandin synthase > PTGS2 (COX2)
- Drugs listed in the Japanese Pharmacopoeia > Chemicals

Comment:
- Propionic acid derivative
- Same as: C07356
- Therapeutic category: 1149
- ATC code: M01AE12
- Product: D00463<JP/US>

Cross-references:
- CAS: 21256-18-8
- PubChem: 7847529
- ChEBI: 7822
- PDB-CCD: BJ6[PDBj]
- LigandBox: D00463
- J-GLOBAL: J10.781F
